Relations between molecules in a Homo sapiens pathway from KEGG.
The pairs below are inferred automatically from reactions and complexes. Any citations are for those, not for the pair itself.

- GRHPR catalyses a step that precedes the step catalysed by HAO2; HYI [PMID 16756993].
- MCEE catalyses a step that precedes the step catalysed by MMUT [PMID 1346616, 1670635, 1970180, 1977311, 2567699, 7909321 and 13 more].
- PCCA catalyses a step that precedes the step catalysed by MCEE [PMID 3460076, 6765947, 8188292, 8434582, 11481338, 13752080 and 2 more].
- PGP catalyses a step that precedes the step catalysed by GRHPR [PMID 16756993]; HAO2.
- Glycerate is consumed under control of GRHPR.
- (R)-methylmalonyl-CoA is consumed under control of MMUT [PMID 1670635, 1970180, 1977311, 2567699, 7909321, 8990001 and 10 more].
- (S)-methylmalonyl-CoA is consumed under control of MCEE [PMID 11481338, 13934211].
- propionyl-CoA is consumed under control of PCCA [PMID 6765947, 13752080, 16023992].
- glyoxylic acid is consumed under control of GRHPR [PMID 10484776, 10524214]; HAO2.
- 2-phosphoglycolic acid is consumed under control of PGP.
- glycolic acid is consumed under control of GRHPR, HAO2.
- hydrogencarbonate is consumed under control of PCCA [PMID 3460076, 8188292, 8434582].
- Each of oxaloacetic acid, (S)-malic acid is consumed under control of MDH1.
- 3-hydroxypyruvic acid is consumed under control of GRHPR, HYI.
- N-Formylderivatives is consumed under control of AFMID.
- Glycerate is used to produce 3-hydroxypyruvic acid.
- (R)-methylmalonyl-CoA is used to produce succinyl-CoA.
- (S)-methylmalonyl-CoA is used to produce (R)-methylmalonyl-CoA [PMID 11481338, 13934211].
- propionyl-CoA is used to produce (S)-methylmalonyl-CoA [PMID 6765947, 13752080, 16023992].
- Each of glyoxylic acid, 2-phosphoglycolic acid is used to produce glycolic acid.
- glycolic acid is used to produce glyoxylic acid, hydrogen peroxide.
- hydrogencarbonate is used to produce (S)-methylmalonyl-CoA.
- oxaloacetic acid is used to produce (S)-malic acid.
- (S)-malic acid is used to produce oxaloacetic acid.
- 3-hydroxypyruvic acid is used to produce 2-hydroxy-3-oxopropanoic acid, Glycerate.
- GRHPR controls production of 3-hydroxypyruvic acid, Glycerate, glycolic acid, glyoxylic acid.
- HAO2 controls production of hydrogen peroxide [PMID 10777549]; glycolic acid, glyoxylic acid.
- HYI controls production of 2-hydroxy-3-oxopropanoic acid.
- MCEE controls production of (R)-methylmalonyl-CoA [PMID 11481338, 13934211].
- MDH1 controls production of (S)-malic acid, oxaloacetic acid.
- MMUT controls production of succinyl-CoA.
- PCCA controls production of (S)-methylmalonyl-CoA [PMID 6765947, 13752080, 16023992].
- PGP controls production of glycolic acid.
- propionyl-CoA reacts with hydrogencarbonate.

Genes (9): AFMID, GRHPR, HAO2, HYI, MCEE, MDH1, MMUT, PCCA, PGP
Small molecules (15): (R)-methylmalonyl-CoA; (S)-malic acid; (S)-methylmalonyl-CoA; 2-hydroxy-3-oxopropanoic acid; 2-phosphoglycolic acid; 3-hydroxypyruvic acid; Glycerate; N-Formylderivatives; glycolic acid; glyoxylic acid; hydrogen peroxide; hydrogencarbonate; oxaloacetic acid; propionyl-CoA; succinyl-CoA

Pathway: Glyoxylate and dicarboxylate metabolism
Linked maps: Carbon fixation in photosynthetic organisms; Citrate cycle (TCA cycle); Glycine, serine and threonine metabolism; Nitrogen metabolism; Purine metabolism; Pyruvate metabolism